RHEA:27345: aerobic 5,6-dimethylbenzimidazole synthase

Enzyme classification: EC 1.13.11.79, aerobic 5,6-dimethylbenzimidazole synthase
Equation: FMNH2 + O2 = dialurate + 5,6-dimethylbenzimidazole + D-erythrose 4-phosphate + H(+)
Left side:
- FMNH2 [FMNH2(2−)]: CHEBI:57618; formula C17H21N4O9P, charge -2; SMILES Cc1cc2c(cc1C)N(C[C@H](O)[C@H](O)[C@H](O)COP(=O)([O-])[O-])c1[nH]c(=O)[nH]c(=O)c1N2
- O2 [dioxygen]: CHEBI:15379; formula O2, charge 0; SMILES O=O
Right side:
- dialurate: CHEBI:140629; formula C4H3N2O4, charge -1; SMILES O=c1[nH]c(=O)[c-](O)c(=O)[nH]1
- 5,6-dimethylbenzimidazole: CHEBI:15890; formula C9H10N2, charge 0; SMILES Cc1cc2nc[nH]c2cc1C
- D-erythrose 4-phosphate [D-erythrose 4-phosphate(2−)]: CHEBI:16897; formula C4H7O7P, charge -2; SMILES O=C[C@H](O)[C@H](O)COP(=O)([O-])[O-]
- H(+) [hydron]: CHEBI:15378; formula H, charge 1; SMILES [H+]
Reaction SMILES (left to right): CC1=C(C)C=C2C(=C1)NC1=C(NC(=O)NC1=O)N2C[C@H](O)[C@H](O)[C@H](O)COP(=O)([O-])[O-].O=O>>O=C1NC(=O)[C-](O)C(=O)N1.CC1=C/C2=C(\C=C/1C)NC=N2.[H]C(=O)[C@H](O)[C@H](O)COP(=O)([O-])[O-].[H+]
Status: approved, chemically balanced.
Gene Ontology function: GO:0102919 5,6-dimethylbenzimidazole synthase activity
Cross-references: MetaCyc RXN-8771; KEGG R09083

Enzymes curated in Swiss-Prot (4 proteins, 4 organisms):
- Rhizobium meliloti (strain 1021) (Ensifer meliloti) (Sinorhizobium meliloti): bluB, 5,6-dimethylbenzimidazole synthase (Q92PC8; experimental; PMID:17377583)
- Rhodospirillum rubrum (strain ATCC 11170 / ATH 1.1.1 / DSM 467 / LMG 4362 / NCIMB 8255 / S1): Rru_A3536, 5,6-dimethylbenzimidazole synthase (Q2RNG5; experimental; PMID:17301238)
- Rhodobacter capsulatus (Rhodopseudomonas capsulata): bluB, 5,6-dimethylbenzimidazole synthase (P0CY55)
- Rhodobacter capsulatus (strain ATCC BAA-309 / NBRC 16581 / SB1003): bluB, 5,6-dimethylbenzimidazole synthase (D5AV14)

Literature: PMID:21344938, PMID:17301238, PMID:17377583, PMID:17377573
